A KEGG ortholog group

Pathways
* Nucleocytoplasmic transport (map03013)
* mRNA surveillance pathway (map03015)

Functional classification
* KEGG Orthology (KO) > Brite Hierarchies > Protein families: genetic information processing > Messenger RNA biogenesis
* KEGG Orthology (KO) > Brite Hierarchies > Protein families: genetic information processing > Chromosome and associated proteins
* Messenger RNA biogenesis > Eukaryotic type > mRNA surveillance and transport factors > Transport factors > EJC complex
* Chromosome and associated proteins > Eukaryotic type > Histone modification proteins > HDAC complexes > Sin3A-HDAC complex

Name of this ortholog: histone deacetylase complex subunit SAP18
KEGG ortholog K14324
Symbol: SAP18

Genes in model organisms
* Homo sapiens (human): SAP18
* Mus musculus (house mouse): Sap18b, Sap18
* Drosophila melanogaster (fruit fly): Bin1
* Caenorhabditis elegans (nematode): C16C10.4
* Arabidopsis thaliana (thale cress): SAP18
* Rattus norvegicus (rat): Sap18, Sap18-ps1
* Danio rerio (zebrafish): sap18
* Schizosaccharomyces pombe (fission yeast): sap18
* Oryza sativa japonica (Japanese rice): 4328127

Cross-references
* TC: 3.A.18.1

References
* Tange TO et al. Biochemical analysis of the EJC reveals two new factors and a stable tetrameric protein core. RNA 11:1869-83 (2005) doi:10.1261/rna.2155905
* Espinas ML et al. The GAGA factor of Drosophila interacts with SAP18, a Sin3-associated polypeptide. EMBO Rep 1:253-9 (2000) doi:10.1093/embo-reports/kvd046
